2-O-[alpha-D-Glucopyranosyl-(1->6)-alpha-D-glucopyranosyl]-D-glycerate
KEGG compound C21968

Properties:
* Formula: C15H26O14
* Exact mass: 430.1323
* Mol weight: 430.36

Reactions:
* Octanoyl-CoA + 2-O-[alpha-D-Glucopyranosyl-(1->6)-alpha-D-glucopyranosyl]-D-glycerate <=> CoA + 2-O-[6-O-Octanoyl-alpha-D-glucopyranosyl-(1->6)-alpha-D-glucopyranosyl]-D-glycerate (R12159, EC 2.3.1.273)

Cross-references:
* PubChem: 376219001
